An enzyme

Reaction
* streptomycin 6-phosphate + H2O = streptomycin + phosphate

Reactions in KEGG
* Streptomycin 6-phosphate + H2O <=> Streptomycin + Orthophosphate (R02228)

Substrates
* streptomycin 6-phosphate; H2O

Products
* streptomycin; phosphate

Pathways
* Streptomycin biosynthesis (map00521)
* Metabolic pathways (map01100)
* Biosynthesis of secondary metabolites (map01110)

This enzyme is streptomycin-6-phosphatase.
EC 3.1.3.39
Class: Hydrolases > Acting on ester bonds > Phosphoric-monoester hydrolases
Systematic name: streptomycin-6-phosphate phosphohydrolase
Also called: streptomycin 6-phosphate phosphatase; streptomycin 6-phosphate phosphohydrolase; streptomycin-6-P phosphohydrolase

Comment
* Also acts on dihydrostreptomycin 3'alpha,6-bisphosphate and streptidine 6-phosphate.

Orthologs
* streptomycin-6-phosphatase (strK, K04342)

History
* EC 3.1.3.39 created 1976

References
* Walker JB and Skorvaga M. Streptomycin biosynthesis and metabolism. Phosphate transfer from dihydrostreptomycin 6-phosphate to inosamines, streptamine, and 2-deoxystreptamine. J Biol Chem 248:2441-6 (1973) PMID:4121457
* Walker MS and Walker JB. Streptomycin biosynthesis. Separation and substrate specificities of phosphatases acting on guanidinodeoxy-scyllo-inositol phosphate and streptomycin-(streptidino)phosphate. J Biol Chem 246:7034-40 (1971) PMID:4331203
